Relations of Homo sapiens G3BP1 in Comparative Toxicogenomics Database, through Pathway Commons
Gene-to-gene relations here were derived automatically, often by joining two papers through a shared chemical. They need not mean that one gene acts on the other.

G3BP1 catalyses a step that precedes the step catalysed by A2M [PMID 25720493, 35945655]; AQP9 [PMID 9733774, 28798983, 35945655]; CBS [PMID 33180827, 35945655]; FAM66C [PMID 34418280, 35945655]; GSR [PMID 1901343, 35945655]; INS [PMID 25720493, 35945655]; KCND2 [PMID 34418280, 35945655]; LDHB [PMID 23437403, 35945655]; MIR23B [PMID 34418280, 35945655]; NNT [PMID 23504317, 35945655]; NR1I3 [PMID 32428594, 35945655]; PC [PMID 23504317, 35945655]; SLC16A1 [PMID 11785685, 15804185, 25719685, 35945655]; SOD1 [PMID 29419416, 35945655].
G3BP1 changes the state of ADIPOQ [PMID 24802182, 35945655]; AGER [PMID 19833897, 35945655]; ALB [PMID 16313995, 35945655]; APOB [PMID 19489629, 35945655]; APOE [PMID 24802182, 35945655]; AZGP1 [PMID 24802182, 35945655]; BID [PMID 12388107, 19587355, 35945655]; C1R [PMID 24802182, 35945655]; C1S [PMID 24802182, 35945655]; CALU [PMID 24802182, 35945655]; CASP1 [PMID 27783111, 35607288, 35945655, 35961541]; CASP3 [PMID 17309078, 18004065, 22524206, 23453443, 24349266, 24451382 and 8 more]; CASP9 [PMID 30431688, 35945655]; CCL2 [PMID 16600694, 17665966, 19158351, 22036992, 23329836, 32613381 and 2 more]; CCL3 [PMID 35945655, 36416909]; CEACAM1 [PMID 19924377, 35945655]; CEBPA [PMID 24376792, 35945655]; CEBPB [PMID 24376792, 35945655]; CEBPD [PMID 24376792, 35945655]; CFL1 [PMID 24802182, 35945655]; CHD2 [PMID 29042441, 35945655]; COL1A1 [PMID 24802182, 35945655]; COL1A2 [PMID 24802182, 35945655]; COL3A1 [PMID 24802182, 35945655]; COL4A2 [PMID 24802182, 35945655].
G3BP1 changes the state of COL5A1 [PMID 24802182, 35945655]; COL6A1 [PMID 24802182, 35945655]; COL6A2 [PMID 24802182, 35945655]; CTSL [PMID 24802182, 35945655]; CXCL5 [PMID 32613381, 35945655]; CXCL8 [PMID 17665966, 21682256, 35264022, 35945655, 36416909]; DAXX [PMID 14505347, 35945655]; EDN1 [PMID 24376792, 35945655]; ENO1 [PMID 24802182, 35945655]; ENO2 [PMID 24802182, 35945655]; EP300 [PMID 25192544, 35945655]; ERBB2 [PMID 18655187, 35945655]; FN1 [PMID 16320596, 21829520, 24802182, 35945655]; GCG [PMID 838844, 35945655]; GH1 [PMID 838844, 35945655]; GHRL [PMID 28834253, 35945655]; GPT [PMID 35945655, 37586544]; GSDMD [PMID 35607288, 35945655]; GSN [PMID 24802182, 35945655]; HBB [PMID 25679220, 28911973, 35945655]; HIBCH [PMID 24802182, 35945655]; HIF1A [PMID 25192544, 35945655]; HMGB1 [PMID 19833897, 35945655]; HNF4A [PMID 17992261, 35945655]; HP [PMID 24802182, 35945655].
G3BP1 changes the state of HSP90AA1 [PMID 18655187, 35945655]; HSP90B1 [PMID 24802182, 35945655]; HSPB1 [PMID 24802182, 35945655]; ICAM1 [PMID 15304054, 35945655]; IL18 [PMID 34212273, 35607288, 35945655]; IL1A [PMID 23999410, 35945655]; IL1B [PMID 19861503, 26341651, 30031708, 30802477, 31838053, 32643284 and 4 more]; IL6 [PMID 14766238, 15304054, 15528032, 17665966, 21682256, 22036992 and 9 more]; INS [PMID 838844, 9032110, 10430617, 10967106, 15153144, 15531508 and 23 more]; IRS1 [PMID 10430617, 35945655]; JUN [PMID 19833897, 28478229, 35945655]; KCNMA1 [PMID 21413024, 35945655]; KCNMB1 [PMID 21413024, 35945655]; MAFA [PMID 35945655]; MAP3K5 [PMID 14505347, 35945655]; MMP1 [PMID 35945655]; MMP2 [PMID 26179980, 35945655]; MMP9 [PMID 28478229, 35945655]; MTOR [PMID 35945655]; NAMPT [PMID 23536823, 35945655]; NCOR1 [PMID 33930463, 35945655]; NR2F1 [PMID 17992261, 35945655]; PAIP2 [PMID 12820898, 35945655]; PARP1 [PMID 17309078, 28478229, 35945655]; PEBP1 [PMID 24802182, 35945655].
G3BP1 changes the state of PIK3R1 [PMID 10430617, 35945655]; PKM [PMID 23086999, 35945655]; PPARGC1A [PMID 35445903, 35945655]; PSMB5 [PMID 24802182, 35945655]; PTGDS [PMID 24802182, 35945655]; PTK2 [PMID 17065336, 17309078, 18973755, 19767878, 19892008, 20224876 and 9 more]; RELA [PMID 19833897, 28478229, 33930463, 35945655]; S100A12 [PMID 19833897, 35945655]; S100A8 [PMID 19833897, 35945655]; S100A9 [PMID 24802182, 35945655]; SELE [PMID 15304054, 35945655]; SERPINE1 [PMID 16320596, 35945655]; SERPINF1 [PMID 24802182, 35945655]; SHBG [PMID 17992261, 35945655]; SIRT1 [PMID 24451382, 35945655]; SLC16A1 [PMID 29851333, 35945655]; SLC2A5 [PMID 12820898, 35945655]; SOD1 [PMID 12626432, 35945655]; SOD2 [PMID 17309078, 24802182, 35945655]; SRI [PMID 33930463, 35945655]; TAGLN [PMID 24802182, 35945655]; TAS1R1 [PMID 33992720, 35945655]; TAS1R2 [PMID 33992720, 35945655]; TAS1R3 [PMID 33992720, 35945655]; TCF19 [PMID 29042441, 35945655].
G3BP1 changes the state of TGFB1 [PMID 17199790, 35945655]; TIMP1 [PMID 24802182, 35945655]; TNF [PMID 11726202, 26341651, 30031708, 30802477, 31838053, 32643284 and 5 more]; TNFRSF11B [PMID 19924377, 35945655]; TXN [PMID 24802182, 35945655]; UCHL3 [PMID 24802182, 35945655]; VCAM1 [PMID 15304054, 35945655]; VEGFA [PMID 12147617, 35945655]; VIM [PMID 24802182, 35945655]; XBP1 [PMID 31022492, 35945655]; XRCC5 [PMID 22926048, 35945655]; XRCC6 [PMID 22926048, 35945655]; YY1 [PMID 35445903, 35945655].
G3BP1 controls expression of BAX [PMID 32406909]; FOS [PMID 32406909]; HIF1A [PMID 32406909]; HK2 [PMID 35945655]; HSPA1A [PMID 32406909]; LDHA [PMID 35945655]; PKM [PMID 35945655]; YWHAZ [PMID 35945655].
G3BP1 controls production of Lactic Acid [PMID 35945655].
G3BP1 has its expression controlled by FGF2 [PMID 37664457]; NOG [PMID 27188386].
G3BP1 has its state changed by AQP7 [PMID 11972053, 32406909]; AQP9 [PMID 11972053, 19341753, 32406909]; AS3MT [PMID 28537708, 32406909]; CTSL [PMID 23968587, 32406909]; GSTO1 [PMID 16930657, 32406909]; PNP [PMID 12928150, 19248796, 32406909]; SLCO1B1 [PMID 16479312, 32406909].
G3BP1 is affected by (-)-demecolcine [PMID 23649840]; 17beta-estradiol [PMID 27026707]; 2-deoxy-D-glucose [PMID 35945655]; CGP 52608 [PMID 28238834]; FR900359 [PMID 37730182]; N(alpha)-methyl-L-tryptophan [PMID 31054353]; Vincristine [PMID 23649840]; acrolein [PMID 32699268]; all-trans-retinoic acid [PMID 33167477]; alpha-pinene [PMID 32699268]; aristolochic acid A [PMID 33212167]; arsenite(3-) [PMID 12642610, 22240577, 32406909]; atrazine [PMID 22378314]; benzo[a]pyrene [PMID 27901495]; benzo[a]pyrene diol epoxide I [PMID 19150397, 26238291]; bisphenol A [PMID 31629898, 34186270, 37567409]; caffeine [PMID 35688186]; copper(II) sulfate [PMID 19549813]; crocidolite asbestos [PMID 17331233]; decabromodiphenyl ether [PMID 31675489]; diazinon [PMID 22964155]; dorsomorphin [PMID 27188386]; formaldehyde [PMID 23649840, 36534342]; geldanamycin [PMID 26705709]; hexadecanoic acid [PMID 28073184].
G3BP1 is affected by hydrogen peroxide [PMID 21179406]; ivermectin [PMID 32959892]; mercury dichloride [PMID 27188386]; methyl methanesulfonate [PMID 23649840]; microcystin RR [PMID 19111056]; ozone [PMID 32699268, 35430440]; p-chloromercuribenzoic acid [PMID 26272509]; paracetamol [PMID 21420995]; perfluorooctanoic acid [PMID 22609092, 26879310]; phenol red [PMID 31629898]; phenylmercury acetate [PMID 26272509, 27188386]; poly(I:C) [PMID 22240577]; quercetin [PMID 35945655]; ribonucleotide; sodium arsenite [PMID 19073175, 30528433]; syringic acid [PMID 34523043]; temozolomide [PMID 31758290]; thapsigargin [PMID 22378314]; thimerosal [PMID 27188386]; trichostatin A [PMID 24935251, 26272509, 27188386]; tunicamycin [PMID 22378314]; uranium atom [PMID 15672453]; valproic acid [PMID 23179753, 24935251, 25192806, 27188386]; volatile organic compound [PMID 32699268]; vorinostat [PMID 27188386].
G3BP1 is in a complex with AAGAB; AAMDC; AARS1; AARSD1; AASDHPPT; ABCA3; ABCA4; ABCC4; ABHD2; ABI3BP; ABL2; ABLIM1; ABLIM3; ABRACL; ACACA; ACACB; ACAP2; ACAT1; ACBD5; ACE2; ACOD1; ACOT7; ACOT9; ACP1; ACSL4.
G3BP1 is in a complex with ACTB [PMID 17620012]; ACTL6A; ACTN4; ACTR6; ACTR8; ACTRT3; ACVR1; ACYP2; ADAM11; ADAMTS20; ADAMTS6; ADAMTSL3; ADCY7; ADD3; ADGRV1; ADISSP; ADK; ADM; ADM5; ADPRHL1; ADPRM; AFAP1; AFDN; AFF1; AFF4.
G3BP1 is in a complex with AFG1L; AFG2A; AGO3; AHCTF1; AHCY; AHNAK; AHNAK2; AIDA; AIG1; AK2; AKAP10; AKAP12; AKAP6; AKIRIN2; ALDH3B1; ALDH7A1; ALDH9A1; ALDOA; ALKBH7; ALMS1; ALPK1; AMMECR1; AMN1; AMOTL1; AMOTL2.
G3BP1 is in a complex with AMZ2; ANAPC1; ANKDD1A; ANKEF1; ANKFY1; ANKIB1; ANKRD13C; ANKRD28; ANKRD36; ANKRD36B; ANKRD50; ANKRD52; ANKS1A; ANLN; ANO6; ANPEP; ANXA4; AP1G1; AP2B1; AP2S1; AP3S1; AP4E1; APBB2; APC; APEX1.
G3BP1 is in a complex with APOBEC3B; APOL2; APOL6; APRT; APTX; AQR; AR; ARAP2; ARF3; ARF5; ARFGEF1; ARFGEF2; ARFIP1; ARHGAP11A; ARHGAP17; ARHGAP21; ARHGAP26; ARHGAP27P1; ARHGAP29; ARHGAP31; ARHGAP35; ARHGDIB; ARHGEF12; ARHGEF28; ARHGEF6.
G3BP1 is in a complex with ARHGEF7; ARID1B; ARID5B; ARIH1; ARL14EPL; ARL3; ARL4D; ARL6IP1; ARL6IP6; ARPC3; ARPC5L; ASAP1; ASAP2; ASB3; ASB9; ASCC3; ASF1B; ASRGL1; ATAD1; ATAD2; ATE1; ATF4; ATF7IP; ATG12; ATG2B.
G3BP1 is in a complex with ATG4C; ATIC; ATM; ATOX1; ATP11A; ATP11C; ATP2B4; ATP2C1; ATP5F1C; ATP5F1E; ATP5IF1; ATP5MC1; ATP5MC2; ATP5MC3; ATP5ME; ATP5MG; ATP5MJ; ATP5MK; ATP5PB; ATP5PD; ATP5PO; ATP6V0C; ATP6V1D; ATP6V1E1; ATP6V1F.
G3BP1 is in a complex with ATP8B2; ATP9A; ATP9B; ATRAID; ATRN; ATXN10; ATXN1L; AURKAIP1; AURKB; AVEN; AXL; AZIN1; B4GALT3; BACH1; BAG2; BAHCC1; BAMBI; BANF1 [PMID 17620012]; BANK1; BAX; BCAS2; BCL9; BCLAF1; BCOR; BCR.
G3BP1 is in a complex with BCS1L; BET1; BICC1; BICRAL; BIRC5; BIRC6; BLM; BLOC1S1; BLOC1S3; BLTP1; BLTP3A; BLTP3B; BMPR2; BMS1P4; BMT2; BNC1; BNIP3; BOD1L1; BOLA3; BPGM; BPTF; BRCA2; BRD1; BRD8; BRPF3.
G3BP1 is in a complex with BRWD3; BST2; BTAF1; BTBD10; BTBD3; BTF3; BTF3L4; BTG1; BUB1B; BUB3; BUD23; C3; CAB39; CAB39L; CACNA1A; CACYBP; CALCOCO1; CALM1; CAMK2G; CAMSAP2; CAPN2; CAPNS1; CAPRIN1; CAPZA1; CARHSP1.
G3BP1 is in a complex with CASK; CAST; CATSPERZ; CAV1; CAVIN4; CBFB; CBL; CBLB; CBLL1; CBR1; CBS; CBX7; CBY1; CCDC115; CCDC117; CCDC127; CCDC167; CCDC169; CCDC28A; CCDC34; CCDC43; CCDC59; CCDC69; CCDC90B; CCDC93.
G3BP1 is in a complex with CCL26; CCNA2; CCNB2; CCND3; CCNDBP1; CCNH; CCNYL2; CCP110; CCSAP; CCSER2; CCT2; CCT4; CCT5; CCT7; CCT8; CD24; CD2AP; CDA; CDAN1; CDC14A; CDC14B; CDC20; CDC42; CDC42BPA; CDC42BPB.
G3BP1 is in a complex with CDC42EP3; CDC42EP4; CDC45; CDCA2; CDCA5; CDCA8; CDH8; CDK12; CDK14; CDK17; CDK2AP1; CDK2AP2; CDK5; CDK5RAP2; CDK6; CDK9; CDKL5; CDKN1A; CDKN2A; CDKN2AIPNL; CDKN2C; CDKN3; CEBPG; CELSR1; CENPA.
G3BP1 is in a complex with CENPE; CENPF; CENPH; CENPL; CENPW; CEP112; CEP120; CEP135; CEP152; CEP170; CEP192; CEP20; CEP250; CEP350; CEP44; CEP83; CEP97; CERK; CERS6; CERT1; CETN2; CETN3; CFAP20; CFAP97; CGNL1.
G3BP1 is in a complex with CGRRF1; CH25H; CHAC1; CHASERR; CHCHD1; CHCHD2; CHCHD3; CHCHD4; CHCHD5; CHD2; CHD3; CHD6; CHD8; CHD9; CHFR; CHM; CHMP5; CHN1; CHORDC1; CHP1; CHRDL1; CHST11; CHTF18; CIAO2A; CIAO2B.
G3BP1 is in a complex with CIART; CIR1; CIT; CITED2; CKAP2L; CKAP5; CKLF; CKS1B; CKS2; CLASP1; CLASP2; CLDN14; CLDN3; CLEC11A; CLEC2B; CLIC1; CLIC4; CLIP1; CLIP2; CLNS1A; CLPP; CLPX; CLTA; CLTB; CLTC.
G3BP1 is in a complex with CLTRN; CMC1; CMSS1; CNBP; CNIH4; CNKSR3; CNOT1; CNOT2; CNOT6; CNOT9; CNRIP1; CNST; COA1; COA4; COA8; COG2; COG3; COG6; COL12A1; COL27A1; COL3A1; COL4A1; COL5A1; COL5A2; COL6A3.
G3BP1 is in a complex with COMMD1; COMMD10; COMMD4; COMMD6; COMMD9; COPB1; COPRS; COPS4; COPS6; COPS8; COPS9; COPZ1; COQ10B; COQ2; COQ3; COQ5; COTL1; COX14; COX16; COX4I1; COX5A; COX5B; COX6A1; COX6B1; COX6C.
G3BP1 is in a complex with COX7A2; COX7A2L; COX7B; COX7C; COX8A; CPEB2; CPEB3; CPEB4; CPLANE1; CPS1; CPSF1; CPSF2; CPSF3; CRAMP1; CREB1; CREB3L2; CREB5; CREBBP; CREBRF; CRIP2; CRIPT; CRYL1; CRYZL1; CSE1L; CSNK1G3.
G3BP1 is in a complex with CSNK2B; CSRNP3; CSRP2; CSTF1; CTBP2; CTCF; CTDSPL2; CTNNB1; CTTNBP2NL; CUEDC2; CUL2; CUL3; CUL5; CUL9; CUX1; CWC22; CWC27; CWF19L1; CYC1; CYFIP1; CYP26B1; CYSTM1; CYTH3; CYTOR; DAAM1.
G3BP1 is in a complex with DANCR; DARS1-AS1; DBF4; DBI; DBT; DCAKD; DCK; DCP2; DCTN3; DCTN5; DCTPP1; DCUN1D5; DDHD1; DDIT3; DDT; DDX1; DDX17; DDX3X; DDX42; DDX5; DDX60; DDX60L; DECR1; DENND5A; DERA.
G3BP1 is in a complex with DFFA; DGKA; DGKH; DGUOK; DHRS2; DHX15; DIABLO; DIAPH2; DICER1; DIP2A; DIP2B; DLAT; DLG1; DLG5; DLGAP1-AS2; DLST; DMAC1; DMAC2; DMD; DNA2; DNAAF10; DNAH1; DNAJB1; DNAJB14; DNAJC13.
G3BP1 is in a complex with DNAL1; DNM2; DNMBP; DNMT3B; DOCK1; DOCK10; DOCK11; DOCK4; DOCK5; DOCK6; DOCK7; DOCK9; DOP1B; DPCD; DPP8; DPP9; DPY19L4; DPY30; DRG1; DROSHA; DST; DSTN; DSTYK; DTD1; DTWD1.
G3BP1 is in a complex with DTYMK; DUSP1; DUT; DYNC1H1; DYNC1LI1; DYNC1LI2; DYNLL1; DYNLRB1; DYRK1A; DYRK2; DYSF; DZIP1L; E2F7; E2F8; EBP; ECHS1; ECI2; ECPAS; ECT2; EEA1; EEF1A1; EEF1B2; EEF1G; EEIG1; EFHD2.
G3BP1 is in a complex with EFR3A; EGFR; EGR1; EHMT1; EIF1; EIF1AY; EIF1B; EIF2AK2; EIF2D; EIF2S1; EIF2S2; EIF3A; EIF3E; EIF3F; EIF3G; EIF3I; EIF3K; EIF3L; EIF3M; EIF4E3; EIF4EBP1; EIF4G1; EIF4G3; EIF4H; EIF5A.
G3BP1 is in a complex with EIF6; EIPR1; ELF1; ELK3; ELL2; ELOB; ELOC; EMC2; EMC7; EMD [PMID 17620012]; EMG1; EML1; EMP2; EMSY; ENAH; ENO1; ENSA; ENY2; EP300; EP400; EPB41L3; EPB41L4A-AS1; EPB41L5; EPC2; EPCIP.
G3BP1 is in a complex with EPG5; EPHA4; EPRS1; ERAL1; ERC1; ERCC6; ERCC6L; ERG28; ERH; ERI3; ERMP1; ERN1; ERP29; ESCO1; ESCO2; ESD; ESPL1; ESYT1; ETFA; ETFB; ETS2; ETV1; ETV3; ETV5; EVA1A.
G3BP1 is in a complex with EVA1B; EVC; EVPL; EXOC2; EXOC4; EXOC6B; EXOSC1; EXOSC8; EYA1; EYA4; FABP4; FABP5; FAM120A; FAM13B; FAM162A; FAM168A; FAM20B; FAM210A; FAM210B; FAM220A; FAM53B; FAM83D; FAM86DP; FAM86EP; FAM91A1.
G3BP1 is in a complex with FANCD2; FANCI; FAR1; FARP1; FARSB; FAS; FASN; FAT4; FAU; FBF1; FBL; FBN1; FBN2; FBRSL1; FBXL20; FBXO42; FBXW11; FBXW8; FCGBP; FCHO2; FCHSD1; FDFT1; FDPS; FDX1; FEM1C.
G3BP1 is in a complex with FEN1; FER; FER1L4; FHIP1A; FHL2; FIGN; FIGNL1; FIS1; FKBP1A; FKTN; FLNA; FLNB; FLNC; FLYWCH1; FMN2; FMNL2; FMR1; FN1; FN3KRP; FNBP1; FNBP1L; FNDC11; FNIP1; FOS; FOXA1.
G3BP1 is in a complex with FOXJ2; FOXK1; FOXN2; FOXO3; FRG1; FRS2; FRYL; FSTL3; FTL; FUBP3; FUNDC1; FXN; G0S2; G2E3; G3BP2; G6PC3; GABARAP; GABBR1; GABRA3; GADD45GIP1; GALC; GALK2; GAN; GAPVD1; GAR1.
G3BP1 is in a complex with GAS5; GATA6; GBF1; GCA; GCLC; GCN1; GDF15; GDI2; GEM; GEMIN2; GEMIN6; GFM1; GFPT1; GGCT; GGH; GHITM; GIHCG; GINS2; GINS3; GK; GLCCI1; GLIPR2; GLIS1; GLO1; GLRX3.
G3BP1 is in a complex with GLRX5; GLUD1; GMCL1; GMPPA; GNAI2; GNAI3; GNB2; GNE; GNG10; GNG11; GNPAT; GNPDA1; GNPNAT1; GNPTAB; GOLGA3; GOLGA7; GOLGB1; GOLT1B; GON4L; GORASP2; GOT1; GOT2; GPATCH11; GPATCH8; GPHN.
G3BP1 is in a complex with GPM6A; GPS1; GPSM2; GPT2; GPX1; GPX8; GRAMD1B; GRB10; GREM1; GRHL1; GRPEL2; GSKIP; GSTM3; GSTO1; GSTP1; GSTT1; GSTZ1; GTDC1; GTF2A1; GTF2A2; GTF2B; GTF2F2; GTF2H5; GTF3C3; GTPBP1.
G3BP1 is in a complex with GUK1; GULP1; GYG1; H1-3; H2AC20; H2ACP1; H2AX; H2AZ1; H3-3A; H3-3B; H4C1; H4C11; H4C12; H4C13; H4C14; H4C15; H4C16; H4C2; H4C3; H4C4; H4C5; H4C6; H4C8; H4C9; HACE1.
G3BP1 is in a complex with HAT1; HAUS6; HAUS7; HAX1; HBP1; HBS1L; HDAC8; HDDC2; HEATR1; HEATR6; HEBP1; HECTD1; HECTD4; HELB; HELZ; HELZ2; HERC1; HERC2; HERC5; HES1; HIF1A; HIGD2A; HIKESHI; HINT1; HIP1.
G3BP1 is in a complex with HIPK1; HIPK2; HIPK3; HIVEP1; HIVEP2; HK1; HK2; HLTF; HMBOX1; HMGB1; HMGB2; HMGB3; HMGN2; HMGN3; HMMR; HMOX1; HNRNPC; HNRNPDL; HNRNPUL1; HOXB5; HPRT1; HPS3; HSBP1; HSCB; HSD17B11.
G3BP1 is in a complex with HSD17B7P2; HSPA12A; HSPA13; HSPA14; HSPA1A; HSPA1B; HSPA6; HSPA8; HSPB1; HSPBAP1; HSPG2; HTATIP2; HTT; HUS1; HUWE1; HYLS1; IARS1; IBTK; IDH1; IDH2; IER2; IER3IP1; IFI44; IFIH1; IFIT1.
G3BP1 is in a complex with IFIT2; IFIT3; IFNB1; IFT172; IFT22; IFT43; IFT81; IFTAP; IGBP1; IGF2BP1; IGF2R; IL18; IL24; IL6R; IL7R; ILF2; IMMP2L; IMPA1; IMPACT; INCENP; ING1; ING4; INIP; INO80; INO80C.
G3BP1 is in a complex with INPP1; INPPL1; INTS1; INTS8; INTS9; IPMK; IPO5; IPO7; IPO8; IPW; IQGAP1; IQGAP3; IRAK2; ISCA2; ISG20; ISOC2; ITCH; ITGAE; ITGB1BP1; ITPR1; ITPR3; ITPRID2; ITPRIPL2; ITSN1; JADE1.
G3BP1 is in a complex with JADE3; JAG1; JAK1; JDP2; JKAMP; JMJD1C; JMY; JPX; JUND; KANK1; KANSL1; KAT2B; KAT6A; KAT6B; KAT7; KATNA1; KATNBL1; KBTBD2; KCMF1; KCNH5; KCNQ2; KCNV1; KCTD12; KCTD6; KCTD8.
G3BP1 is in a complex with KDELR1; KDM3A; KDM3B; KDM4A; KDM5C; KDM7A; KIAA0232; KIAA1217; KIAA1549; KIAA1671; KIDINS220; KIF11; KIF13A; KIF13B; KIF14; KIF15; KIF16B; KIF18A; KIF18B; KIF1B; KIF1C; KIF20A; KIF20B; KIF23; KIF2C.
G3BP1 is in a complex with KIF3B; KIF3C; KIF4A; KIFC1; KIZ; KLF11; KLF12; KLF3; KLHL24; KMT2A; KMT2B; KMT2C; KMT2D; KMT2E-AS1; KNL1; KNSTRN; KNTC1; KRCC1; KRT10; KRT17; KRT20; KRT34; KRT75; KSR1; KSR2.
G3BP1 is in a complex with KTN1-AS1; L2HGDH; LACTB2; LAMA5; LAMTOR2; LAMTOR4; LANCL1; LAP3; LARS1; LARS2; LATS2; LDHA; LDHB; LEMD3; LGALS1; LGALS3; LIMA1; LIMD1; LIMS1; LIN52; LIN54; LIN9; LINC00163; LINC00499; LINC00523.
G3BP1 is in a complex with LINC00965; LINC01089; LINC01111; LINC01118; LINC01441; LINC01446; LINC02315; LLGL2; LLPH; LMNB1 [PMID 17620012]; LMO7; LMTK2; LNX1; LONP1; LPCAT1; LPIN2; LPXN; LRATD2; LRBA; LRCH1; LRCH3; LRP1; LRPPRC; LRR1; LRRK1.
G3BP1 is in a complex with LSM1; LSM10; LSM14A; LSM14B; LSM3; LSM4; LSM5; LSM6; LSM8 [PMID 17620012]; LTA4H; LTBP2; LTN1; LUC7L2; LUZP1; LY96; LYSET; LYSMD3; MACF1; MAD2L1; MAD2L1BP; MAD2L2; MAGI1; MAGOHB; MALSU1; MAN2A1.
G3BP1 is in a complex with MANF; MAP1B; MAP2K4; MAP3K20; MAP3K21; MAP3K3; MAP3K4; MAP3K8; MAP4K3; MAP4K4; MAPK1; MAPK8; MAPK8IP3; MAPKBP1; MARCHF1; MARCHF5; MARF1; MARK2P9; MARK3; MAST4; MAU2; MAVS; MBNL1; MBP; MBTPS1.
G3BP1 is in a complex with MCM3AP; MCM6; MCRIP2; MCTP1; MDC1; MDH1; MDH2; MDM2; MEAF6; MECR; MED10; MED12; MED12L; MED13; MED13L; MED14; MED21; MED23; MEF2A; MEF2D; MEGF6; MEIS1; MERTK; MET; METTL14.
G3BP1 is in a complex with METTL16; METTL26; METTL27; METTL6; METTL8; METTL9; MGAT5; MGMT; MGST1; MGST3; MIB1; MICALL1; MICOS10; MICOS13; MICU1; MICU3; MID1; MIEN1; MIF; MIGA1; MINK1; MIR103A1; MIR4435-2HG; MIS18A; MIS18BP1.
G3BP1 is in a complex with MITF; MIX23; MKI67; MKKS; MMAB; MMADHC; MND1; MOB1A; MOCOS; MOCS2; MORC3; MORF4L1; MORN2; MOSPD1; MOSPD2; MPDZ; MPI; MPP1; MREG; MRM2; MRPL1; MRPL11; MRPL13; MRPL14; MRPL16.
G3BP1 is in a complex with MRPL17; MRPL18; MRPL19; MRPL2; MRPL20; MRPL21; MRPL22; MRPL24; MRPL27; MRPL3; MRPL30; MRPL33; MRPL35; MRPL37; MRPL39; MRPL40; MRPL41; MRPL42; MRPL44; MRPL45; MRPL47; MRPL48; MRPL50; MRPL51; MRPL52.
G3BP1 is in a complex with MRPL53; MRPL55; MRPL58; MRPL9; MRPS10; MRPS11; MRPS15; MRPS16; MRPS17; MRPS18C; MRPS2; MRPS21; MRPS22; MRPS23; MRPS28; MRPS30; MRPS33; MRPS35; MRPS5; MRPS9; MRRF; MSANTD3-TMEFF1; MSL3B; MSMP; MSN.
G3BP1 is in a complex with MSRA; MSRB1; MT-CO2; MT1X; MT2A; MTCL2; MTFR1; MTFR2; MTHFD2L; MTIF2; MTM1; MTMR2; MTMR6; MTMR9; MTOR; MTR; MTRR; MTURN; MTX2; MXD1; MXI1; MYCBP2; MYCT1; MYH10; MYH14.
G3BP1 is in a complex with MYH3; MYL12A; MYL6; MYL6B; MYO10; MYO1E; MYO5A; MYO5C; MYO9A; MYO9B; MYOF; MYORG; N4BP1; NAA10; NAA20; NAA25; NACA; NANS; NAP1L1; NARS1; NAV2; NAXE; NBAS; NBEAL1; NBPF1.
G3BP1 is in a complex with NBR1; NCAPD2; NCAPD3; NCAPG2; NCEH1; NCKAP1; NCOA2; NCOA3; NCOA4; NCOA5; NCOA6; NCOR2; NDUFA1; NDUFA10; NDUFA11; NDUFA12; NDUFA13; NDUFA2; NDUFA3; NDUFA4; NDUFA6; NDUFA8; NDUFA9; NDUFAB1; NDUFAF2.
G3BP1 is in a complex with NDUFAF4; NDUFAF8; NDUFB1; NDUFB10; NDUFB11; NDUFB2; NDUFB3; NDUFB4; NDUFB5; NDUFB7; NDUFB8; NDUFB9; NDUFS1; NDUFS4; NDUFS5; NDUFS6; NDUFS7; NDUFV2; NECAP2; NEDD4; NEDD4L; NEDD8; NEK7; NEMP1; NENF.
G3BP1 is in a complex with NES; NEURL1; NEURL1B; NF1; NFATC2; NFKBIZ; NFU1; NFYB; NGDN; NHLRC2; NHP2; NICOL1; NIFK; NIP7; NIPAL3; NIPSNAP1; NIT2; NKAP; NME2; NMNAT2; NMRAL2P; NMU; NOD1; NOP10; NOPCHAP1.
G3BP1 is in a complex with NOTCH1; NOTCH2; NPAS3; NPC2; NPEPPS; NPM3; NQO1; NR1D1; NR1D2; NR2C2; NR3C1; NRBF2; NRIP1; NSD1; NSD2; NSF; NSMAF; NSMCE1; NSMCE2; NSMCE4A; NT5C3A; NT5C3B; NT5E; NTN4; NTPCR.
G3BP1 is in a complex with NUCKS1; NUDT1; NUDT11; NUDT21; NUDT22; NUDT5; NUF2; NUMB; NUP133; NUP155; NUP160; NUP188; NUP205; NUP37; NUP54; NUP58; NUP93; NUP98; NUPR1; OAS1; OAS3; OAZ1; OAZ2; OBSCN; OCEL1.
G3BP1 is in a complex with OCIAD2; OGDH; OLA1; OPA1; OPHN1; ORC6; OSBPL10; OSBPL8; OSGEP; OSGEPL1; OST4; OTUD7B; OXNAD1; OXSR1; P4HA1; PA2G4; PACC1; PACS1; PADI2; PAICS; PALM2AKAP2; PALS1; PAPOLG; PAPSS1; PAPSS2.
G3BP1 is in a complex with PARD3; PARK7; PARP4; PARP9; PARPBP; PAX6; PBDC1; PC; PCBD1; PCBP1; PCBP2; PCCA; PCCB; PCDH10; PCGF1; PCGF3; PCK2; PCLAF; PCM1; PCMT1; PCNA; PCNP; PCNT; PCNX1; PDCD10.
G3BP1 is in a complex with PDCD4; PDCD5; PDCD6; PDHA1; PDHB; PDHX; PDIA4; PDPK1; PDPR; PDS5A; PDSS2; PDZD2; PDZD8; PEAR1; PEBP1; PECAM1; PEMT; PER3; PERP; PEX5L; PFAS; PFDN2; PFDN4; PFDN5; PFDN6.
G3BP1 is in a complex with PFKFB2; PFN1; PGK1; PGRMC1; PHACTR2; PHACTR4; PHAX; PHB1; PHB2; PHC3; PHF19; PHF2; PHF20; PHF3; PHF6; PHF8; PHGDH; PHIP; PHKB; PHLDB3; PHLPP1; PHLPP2; PHTF2; PI15; PI4KA.
G3BP1 is in a complex with PIAS1; PIEZO1; PIGP; PIGY; PIH1D1; PIK3C2A; PIK3CB; PIK3R1; PIKFYVE; PIMREG; PIN1; PIR; PITPNM1; PJA2; PKD1; PKD1P1; PKIG; PKM; PKN2; PLA2G4A; PLA2G4C; PLAAT2; PLAAT3; PLAAT4; PLAUR.
G3BP1 is in a complex with PLB1; PLCB1; PLCB3; PLCB4; PLCD1; PLCG2; PLCH2; PLCXD3; PLD2; PLEC; PLEKHA5; PLEKHA6; PLEKHF1; PLEKHM3; PLK1; PLPPR5; PLS3; PLSCR4; PLXNA3; PLXNB1; PLXND1; PMFBP1; PMS2CL; PNO1; PNPLA6.
G3BP1 is in a complex with POC1A; POC5; PODXL; POGK; POGZ; POLA1; POLB; POLD3; POLD4; POLE; POLE2; POLE4; POLG; POLQ; POLR1F; POLR1H; POLR2F; POLR2G; POLR2K; POLR2L; POLR3A; POMP; POP5; POP7; POPDC3.
G3BP1 is in a complex with POU2F1; PPA1; PPARA; PPCDC; PPDPF; PPFIA1; PPFIA4; PPFIBP1; PPHLN1; PPIA; PPIB; PPIP5K2; PPL; PPM1H; PPP1R12C; PPP1R13B; PPP1R14B; PPP1R15A; PPP1R7; PPP1R8; PPP2CA; PPP2R2A; PPP2R3A; PPP2R5A; PPP2R5C.
G3BP1 is in a complex with PPP2R5E; PPP4R1; PPP4R1L; PPP4R2; PPP4R3A; PPP6C; PPP6R3; PPTC7; PPWD1; PRAC1; PRADC1; PRC1; PRCP; PRDX1; PRDX2; PRDX3; PRDX4; PRDX5; PRELID1; PRELID2; PREP; PRICKLE4; PRKAA1; PRKAG1; PRKCI.
G3BP1 is in a complex with PRKDC; PRMT3; PRNP; PROCR; PRP4K; PRPF19; PRPF8; PRPS2; PRPSAP1; PRR13; PRR16; PRRC2B; PRTFDC1; PSD3; PSENEN; PSMA1; PSMA2; PSMA3; PSMA4; PSMA5; PSMA6; PSMB1; PSMB10; PSMB2; PSMB3.
G3BP1 is in a complex with PSMB4; PSMB5; PSMB6; PSMB9; PSMC2; PSMC4; PSMD10; PSMD11; PSMD13; PSMD6; PSMD8; PSMD9; PSME1; PSME3; PSME3IP1; PSME4; PSRC1; PSTK; PTGES3; PTGR1; PTK2; PTPN11; PTPN13; PTPN14; PTPN21.
G3BP1 is in a complex with PTPRF; PTPRK; PTPRM; PTTG1; PUF60; PUM2; PVT1; PXK; PXMP2; PYM1; QKI; R3HDM1; RAB27B; RAB30; RAB32; RAB3D; RAB3GAP1; RAB4A; RAB6A; RABGAP1; RAC2; RACGAP1; RACK1; RAD21; RAD51C.
G3BP1 is in a complex with RAD52; RAE1; RALGAPA1; RALGAPB; RAN; RANGRF; RAP1A; RAP1GDS1; RAP2B; RAPGEF1; RAPGEF2; RAPH1; RARS1; RASA1; RASSF2; RASSF8; RBFOX2; RBIS; RBL2; RBM24; RBM27; RBM33; RBM38; RBM39; RBM43.
G3BP1 is in a complex with RBM45; RBMX; RBP7; RBX1; RC3H1; RCAN1; RCN1; RCOR1; RECQL; RELCH; RELN; REPS2; RERE; RESF1; REV3L; REXO2; RFC5; RFWD3; RFX7; RGL1; RGS20; RGS5; RHBDD1; RHBDL1; RHEB.
G3BP1 is in a complex with RHOA; RHOB; RHOG; RICTOR; RIDA; RIF1; RLF; RMRP; RNASEH2A; RNF111; RNF14; RNF141; RNF144A; RNF144B; RNF149; RNF181; RNF19A; RNF19B; RNF213; RNF7; RNGTT; ROBO4; ROCK2; ROMO1; RORA.
G3BP1 is in a complex with RORB; RP2; RPA2; RPF2; RPL10; RPL10A; RPL11; RPL12; RPL13; RPL13AP5; RPL14; RPL15; RPL17; RPL18; RPL18A; RPL19; RPL22; RPL22L1; RPL23; RPL23A; RPL24; RPL26; RPL26L1; RPL27; RPL27A.
G3BP1 is in a complex with RPL28; RPL29; RPL30; RPL31; RPL32; RPL34; RPL35; RPL35A; RPL36; RPL36A; RPL36AL; RPL37; RPL37A; RPL38; RPL39; RPL39L; RPL4; RPL41; RPL5; RPL6; RPL7; RPL7A; RPL8; RPL9; RPL9P7.
G3BP1 is in a complex with RPL9P8; RPLP0; RPLP1; RPLP2; RPPH1; RPS10; RPS11; RPS12; RPS13; RPS14; RPS15; RPS15A; RPS16; RPS18; RPS19; RPS19BP1; RPS2; RPS20; RPS21; RPS23; RPS24; RPS25; RPS26; RPS27; RPS27A.
G3BP1 is in a complex with RPS27L; RPS28; RPS29; RPS3; RPS3A; RPS4X; RPS5; RPS6; RPS6KA3; RPS6KC1; RPS7; RPS8; RPS9; RPSA; RPSA2; RRAS2; RRBP1; RREB1; RRM1; RRM2B; RRN3; RRP15; RSL24D1; RTCB; RTF2.
G3BP1 is in a complex with RTN3; RTN4; RTN4IP1; RTP4; RTRAF; RUVBL1; RUVBL2; RWDD2B; S100A10; S100A11; S100A6; S100P; SAC3D1; SACM1L; SAMD9; SAP18; SAP30; SAPCD2; SAR1A; SART3; SASH1; SASS6; SATB2; SBDSP1; SBNO2.
G3BP1 is in a complex with SCAI; SCAND1; SCN8A; SCRIB; SCRN1; SCYL1; SDCBP; SDF2L1; SDHAF3; SDHAP1; SDHD; SEC11A; SEC13; SEC23A; SEC23B; SEC24B; SEC24D; SEC31A; SEC61G; SEC62; SECISBP2L; SEL1L; SEL1L3; SELENOF; SELENOK.
G3BP1 is in a complex with SEMA3C; SEMA3D; SEPTIN10; SERBP1; SERTAD1; SERTAD2; SERTAD3; SESN2; SET; SETD2; SF3B1; SF3B3; SF3B5; SF3B6; SFXN1; SH3BGRL3; SH3D19; SH3D21; SH3GL3; SH3KBP1; SHCBP1; SHISAL1; SHMT2; SHPK; SHROOM2.
G3BP1 is in a complex with SHTN1; SIGMAR1; SINHCAF; SIPA1L1; SIRPB1; SIRT1; SIVA1; SIX1; SIX4; SKA1; SKA2; SKIC3; SKP1; SLC12A6; SLC16A3; SLC23A2; SLC25A11; SLC25A16; SLC25A17; SLC25A3; SLC25A4; SLC25A5; SLC2A11; SLC2A14; SLC30A1.
G3BP1 is in a complex with SLC30A6; SLC30A9; SLC35A3; SLC35A5; SLC38A2; SLC39A10; SLC39A11; SLC39A14; SLC4A7; SLC7A1; SLC7A11; SLIRP; SLK; SMARCA5; SMARCAD1; SMARCC2; SMC1A; SMC5; SMCHD1; SMDT1; SMG1; SMG1P3; SMG7; SMIM12; SMIM15.
G3BP1 is in a complex with SMIM22; SMIM26; SMIM30; SMIM7; SMURF2; SNAI1; SNAPC4; SNCB; SNF8; SNHG1; SNHG12; SNHG17; SNHG29; SNHG32; SNHG5; SNHG6; SNHG8; SNRK; SNRNP48; SNRNP70; SNRPA; SNRPA1; SNRPB; SNRPB2; SNRPC.
G3BP1 is in a complex with SNRPD1 [PMID 17620012]; SNRPD2; SNRPD3; SNRPE; SNRPF; SNRPG; SNU13; SNX13; SNX2; SNX24; SNX3; SNX7; SNX9; SOCS5; SOD1; SOD2; SORL1; SOS1; SOS2; SOX5; SP4; SPAG4; SPAG5; SPAG9; SPAST.
G3BP1 is in a complex with SPC25; SPECC1; SPECC1L; SPEN; SPIDR; SPIN1; SPIN3; SPIRE1; SPMIP4; SPOP; SPOPL; SPR; SPTAN1; SPTBN1; SPTLC1; SPTLC2; SQOR; SRBD1; SRCAP; SRCIN1; SRFBP1; SRGAP1; SRGAP2; SRGAP2B; SRGAP3.
G3BP1 is in a complex with SRGN; SRI; SRP14; SRP9; SRPK1; SRSF1; SRSF3; SRSF7; SRSF9; SRXN1; SSBP1; SSH1; SSR3; SSR4; ST3GAL3; ST8SIA4; STAG2; STAM; STAM-DT; STAMBP; STARD3NL; STARD9; STAU1; STIL; STK10.
G3BP1 is in a complex with STK3; STK32B; STK38L; STK4-DT; STMN1; STOML2; STRN; STRN3; STS; STT3A; STXBP1; STXBP3; STYXL1; SUB1; SUCLG1; SUCLG2; SUGT1; SUMF2; SUMO1; SUMO2; SUN1; SUPT16H; SUPT4H1; SURF2; SVIL.
G3BP1 is in a complex with SWI5; SYAP1; SYNE1; SYNGR2; SYNJ1; SYNM; SYT1; SYTL4; SZT2; TACC1; TAF1A; TAF1B; TAF2; TAF4B; TAF8; TAF9B; TAGLN2; TALDO1; TANC2; TAOK1; TASOR2; TASP1; TATDN1; TATDN3; TBC1D23.
G3BP1 is in a complex with TBC1D5; TBC1D8B; TBCA; TBCB; TBCE; TBL1XR1; TBPL1; TCEA1; TCF12; TCF7L1; TCHP; TCP11L2; TEAD1; TEAD4; TENM3; TEP1; TET2; TEX2; TFAP2C; TGFBRAP1; TGIF1; THNSL1; THOC3; THOC7; THUMPD2.
G3BP1 is in a complex with TIA1; TIAM1; TIGAR; TIGD2; TIMELESS; TIMM21; TIMMDC1; TIPIN; TIPRL; TJP1; TKT; TLK1; TMA16; TMA7; TMBIM4; TMCC3; TMED2; TMEM106C; TMEM116; TMEM119; TMEM126B; TMEM144; TMEM147; TMEM14A; TMEM14C.
G3BP1 is in a complex with TMEM161A; TMEM18; TMEM187; TMEM208; TMEM216; TMEM218; TMEM219; TMEM237; TMEM256; TMEM258; TMEM262; TMEM38B; TMEM39B; TMEM65; TMEM70; TMF1; TMSB10; TMX3; TNC; TNFAIP3; TNFAIP8L1; TNFSF10; TNKS; TNKS2; TNPO1.
G3BP1 is in a complex with TNPO3; TNRC18; TNRC6A; TNS4; TOMM22; TOMM5; TOMM6; TOMM7; TONSL; TOP2A; TOP2B; TOR1AIP1; TP53BP2; TPCN1; TPD52; TPI1; TPK1; TPM3; TPM4; TPP2; TPRKB; TPT1; TPX2; TRANK1; TRAPPC10.
G3BP1 is in a complex with TRAPPC2L; TRAPPC5; TRAPPC8; TRHDE; TRIM25; TRIM28; TRIM38; TRIM5; TRIM67; TRIM69; TRIM9; TRIO; TRIP11; TRIP12; TRMT112; TRPS1; TRRAP; TRUB1; TSG101; TSPO; TSR2; TTC1; TTC23; TTC28; TTC33.
G3BP1 is in a complex with TTLL5; TUBA1B; TUBA1C; TUBA3C; TUBB; TUBB4A; TUBB4B; TUBGCP3; TUSC2; TXLNB; TXN; TXNDC9; TXNL4A; TXNRD1; TYSND1; TYW1; UACA; UBA2; UBA52; UBALD2; UBAP2L; UBB; UBE2B; UBE2C; UBE2D2.
G3BP1 is in a complex with UBE2E1; UBE2E2; UBE2E3; UBE2H; UBE2N; UBE2S; UBE2V2; UBE3A; UBE3C; UBE4B; UBL5; UBN2; UBR2; UBR4; UBR5; UBXN1; UBXN2A; UFC1; UFL1; UGGT1; UGP2; UHMK1; UHRF2; ULBP1; ULK1.
G3BP1 is in a complex with UMPS; UNC119B; UQCC2; UQCC4; UQCC6; UQCR10; UQCRB; UQCRC1; UQCRH; UQCRQ; UROD; USP12; USP25; USP32P1; USP35; USP39; USP4; USP42; USP46; USP47; USP48; USP53; USP7; USP9X; UTP11.
G3BP1 is in a complex with UTP15; UVRAG; UXT; VAMP4; VAPA; VASH2; VAV2; VCF2; VDAC2; VDAC3; VIM; VPS13A; VPS13C; VPS13D; VPS29; VPS41; VPS53; VPS54; VPS8; VTA1; WAC; WAPL; WASHC3; WASHC4; WASHC5.
G3BP1 is in a complex with WDFY1; WDFY3; WDHD1; WDR11; WDR44; WDR5; WDR54; WDR62; WDR70; WDR75; WDR89; WNK1; WRN; WWC3; XBP1; XDH; XPO4; XPOT; XPR1; XRCC6; XRN1; YAP1; YBX1; YDJC; YEATS2.
G3BP1 is in a complex with YEATS4; YJU2; YLPM1; YPEL2; YPEL5; YTHDC1; YWHAB [PMID 17620012]; YWHAE [PMID 17620012]; ZBTB38; ZBTB49; ZC3H11A; ZC3H12C; ZC3H7A; ZCCHC10; ZCCHC14; ZCCHC17; ZCCHC2; ZCCHC24; ZCCHC7; ZCRB1; ZDHHC17; ZEB1; ZEB2; ZFAND1; ZFAND2A.
G3BP1 is in a complex with ZFAND6; ZFAT; ZFP1; ZFP36; ZFP82; ZFPL1; ZFR; ZFX; ZFYVE16; ZFYVE26; ZFYVE9; ZKSCAN1; ZMIZ1; ZMYM1; ZMYM2; ZMYM4; ZMYND8; ZNF106; ZNF133; ZNF136; ZNF14; ZNF142; ZNF160; ZNF165; ZNF17.
G3BP1 is in a complex with ZNF185; ZNF217; ZNF277; ZNF284; ZNF317; ZNF318; ZNF331; ZNF37A; ZNF37BP; ZNF385D; ZNF407; ZNF415; ZNF426; ZNF430; ZNF432; ZNF443; ZNF45; ZNF462; ZNF468; ZNF490; ZNF507; ZNF525; ZNF543; ZNF558; ZNF567.
G3BP1 is in a complex with ZNF593; ZNF598; ZNF605; ZNF610; ZNF611; ZNF614; ZNF615; ZNF616; ZNF638; ZNF669; ZNF684; ZNF699; ZNF704; ZNF711; ZNF721; ZNF75A; ZNF799; ZNF800; ZNF845; ZNF846; ZNFX1; ZRANB1; ZSWIM6; ZWINT; ZXDC.
G3BP1 is in a complex with ZYG11B; ZYX; ZZEF1; ZZZ3.